Imidazole glycerol phosphate synthase complex
Organism: Escherichia coli K-12
Complex Portal accession: CPX-5158
Also called: Glutamine amidotransferase:cyclase complex; IGP synthase complex
Assembly: Heterodimer

Essential enzyme on the pathway synthesizing L-histidine from 5-phospho-alpha-D-ribose 1-diphosphate, catalyzing the closure of the imidazole ring thus also providing the substrate for de novo purine biosynthesis. Converts the biosynthetic intermediate 5-[(5-phospho-1-deoxy-D-ribulos-1-ylimino)methylamino]-1-(5-phospho-β-D-ribosyl)imidazole-4-carboxamide (PRFAR, CHEBI:27735) to D-erythro-1-(imidazol-4-yl)glycerol 3-phosphate(2-) (IGP, CHEBI:58278) and 5-amino-1-(5-phospho-D-ribosyl)imidazole-4-carboxamide(2-) (AICAR, CHEBI:58475). The hisH glutaminase hydrolysis of glutamine yields ammonia which acts as a nitrogen source for the synthesis of histidine and purines.

Properties: A (beta-alpha)8 barrel fold within HisF creates a putative tunnel for the transfer of ammonia from HisH to HisF, connecting the glutaminase and synthase active sites.

Gene Ontology: imidazoleglycerol-phosphate synthase activity (GO:0000107); histidine biosynthetic process (GO:0000105); glutaminase activity (GO:0004359); imidazoleglycerol-phosphate synthase complex (GO:0009382)

Components:
- hisH (Imidazole glycerol phosphate synthase subunit HisH, UniProt P60595), 1 copy
- hisF (Imidazole glycerol phosphate synthase subunit HisF, UniProt P60664), 1 copy

EC: 4.3.2.10, 3.5.1.2
Rhea reactions: RHEA:24793, RHEA:15889
Evidence: physical interaction evidence used in manual assertion (ECO:0000353); intact:EBI-25339241